L-tryptophan degradation to 2-amino-3-carboxymuconate semialdehyde

Source: MetaCyc pathway diagram

Identifier: PWY-5651

Processes:
1. O2 + trp => N-formylkynurenine
   catalysed by: tryptophan dioxygenase (needs or is activated by L-ascorbate, heme b) (inhibited by hydrogen cyanide, actinomycin D, 3-hydroxy-L-kynurenine, 3-hydroxyanthranilate); IDO; tryptophan dioxygenase (needs or is activated by heme b, Cu2+) (inhibited by hydrogen cyanide, CO); tryptophan 2,3-dioxygenase; KynA; AcmG; tryptophan dioxygenase (needs or is activated by α-methyltryptophan, heme b) (inhibited by tryptamine, indole, indole-3-propanoate, CO, hydroxylamine, hydrogen cyanide, azide, 5-hydroxy-L-tryptophan)
2. N-formylkynurenine + H2O => L-kynurenine + H+ + formate
   catalysed by: kynurenine formamidase II (inhibited by arsenate, Hg2+, Cu2+, dithionite, fluoride, sulfite, Zn2+, Ag+); KynB (inhibited by EDTA); arylformamidase; kynurenine formamidase I (inhibited by sulfite, Cu2+, arsenate, dithionite, Ag+, Zn2+, fluoride, Hg2+); AcmF
3. H+ + NADPH + L-kynurenine + O2 => NADP+ + H2O + 3-hydroxy-L-kynurenine
   catalysed by: kynurenine 3-monooxygenase [mitochondrial outer membrane] (needs or is activated by FAD [mitochondrial outer membrane]) (inhibited by chloride [mitochondrial outer membrane], PLP [mitochondrial outer membrane], (3-nitrobenzoyl)alanine [mitochondrial outer membrane]); SibC; kynurenine 3-monooxygenase
4. 3-hydroxy-L-kynurenine + H2O => ala + 3-hydroxyanthranilate + H+
   catalysed by: kynureninase
5. O2 + 3-hydroxyanthranilate => aminocarboxymuconate semialdehyde + H+
   catalysed by: 3-HAO (needs or is activated by Fe2+) (inhibited by Zn2+, 3-hydroxybenzoate, Cd2+); NbaC (needs or is activated by Fe2+) (inhibited by Zn2+, Cd2+, Cu2+); BNA1; NbaC; 3-hydroxyanthranilate 3,4-dioxygenase
